IMP biosynthesis via de novo pathway in Clostridium botulinum (strain Alaska E43 / Type E3)

Class: Purine metabolism

Sub-pathway: 5-amino-1-(5-phospho-D-ribosyl)imidazole-4-carboxamide from 5-amino-1-(5-phospho-D-ribosyl)imidazole-4-carboxylate
Step 1 of 2: Phosphoribosylaminoimidazole-succinocarboxamide synthase, gene purC (CLH_1039), UniProt B2V3B9, EC 6.3.2.6
  5-amino-1-(5-phospho-D-ribosyl)imidazole-4-carboxylate + L-aspartate + ATP = (2S)-2-[5-amino-1-(5-phospho-beta-D-ribosyl)imidazole-4-carboxamido]succinate + ADP + phosphate + 2 H(+) [RHEA:22628]
  Evidence for the pathway: by sequence model

Sub-pathway: 5-formamido-1-(5-phospho-D-ribosyl)imidazole-4-carboxamide from 5-amino-1-(5-phospho-D-ribosyl)imidazole-4-carboxamide (10-formyl THF route)
Step 1 of 1: Bifunctional purine biosynthesis protein PurH, gene purH (CLH_1043), UniProt B2V3C3, EC 2.1.2.3, 3.5.4.10
  (6R)-10-formyltetrahydrofolate + 5-amino-1-(5-phospho-beta-D-ribosyl)imidazole-4-carboxamide = 5-formamido-1-(5-phospho-D-ribosyl)imidazole-4-carboxamide + (6S)-5,6,7,8-tetrahydrofolate [RHEA:22192]
  IMP + H2O = 5-formamido-1-(5-phospho-D-ribosyl)imidazole-4-carboxamide [RHEA:18445]
  Evidence for the pathway: by sequence model

Sub-pathway: IMP from 5-formamido-1-(5-phospho-D-ribosyl)imidazole-4-carboxamide
Step 1 of 1: Bifunctional purine biosynthesis protein PurH, gene purH (CLH_1043), UniProt B2V3C3, EC 2.1.2.3, 3.5.4.10
  (6R)-10-formyltetrahydrofolate + 5-amino-1-(5-phospho-beta-D-ribosyl)imidazole-4-carboxamide = 5-formamido-1-(5-phospho-D-ribosyl)imidazole-4-carboxamide + (6S)-5,6,7,8-tetrahydrofolate [RHEA:22192]
  IMP + H2O = 5-formamido-1-(5-phospho-D-ribosyl)imidazole-4-carboxamide [RHEA:18445]
  Evidence for the pathway: by sequence model
